Organism: Shewanellaceae
Source: RegPrecise 3
Regulator type: Transcription factor
Regulation mode: repressor (activator)
Genomes: Shewanella sp MR-4 (31 genes); Shewanella sp MR-7 (31 genes); Shewanella sp ANA-3 (32 genes); Shewanella oneidensis MR-1 (30 genes); Shewanella piezotolerans WP3 (31 genes); Shewanella denitrificans OS217 (17 genes); Shewanella frigidimarina NCIMB 400 (27 genes); Shewanella putrefaciens CN-32 (33 genes); Shewanella loihica PV-4 (30 genes); Shewanella baltica OS155 (32 genes); Shewanella amazonensis SB2B (26 genes); Shewanella sp W3-18-1 (33 genes); Shewanella woodyi ATCC 51908 (20 genes); Shewanella pealeana ATCC 700345 (28 genes); Shewanella sediminis HAW-EB3 (31 genes); Shewanella halifaxensis HAW-EB4 (32 genes)
Most common sites: CTGTTGTTATATTACAA, TTGTAATATAACAACAG, TAGTAATAAAATTACAA, TGGTAATTTTACTACCA, TTGTTATAAAACTACAT, TTGTAACTTTACTACAT

Regulated gene orthologs, most conserved first:
- gapA2 (glyceraldehyde-3-phosphate dehydrogenase, type I): 16 of 16 genomes (Shewmr4_2023, Shewmr7_1952, Shewana3_2124, SO_2345, swp_2533, Sden_1791, Sfri_1940, Sputcn32_1889, Shew_2002, Sbal_2218, Sama_1808, Sputw3181_2119, Swoo_2393, Spea_2104, Ssed_2228, Shal_2076)
- tal (transaldolase): 16 of 16 genomes (Shewmr4_2967, Shewmr7_3049, Shewana3_3147, SO_3546, swp_3741, Sden_2734, Sfri_2900, Sputcn32_1049, Shew_1089, Sbal_1044, Sama_0913, Sputw3181_3116, Swoo_1280, Spea_1074, Ssed_1185, Shal_1122)
- pgi (Glucose-6-phosphate isomerase (EC 5.3.1.9)): 16 of 16 genomes (Shewmr4_2968, Shewmr7_3050, Shewana3_3148, SO_3547, swp_3742, Sden_2735, Sfri_2901, Sputcn32_1048, Shew_1088, Sbal_1043, Sama_0912, Sputw3181_3117, Swoo_1279, Spea_1073, Ssed_1184, Shal_1121)
- zwf (Glucose-6-phosphate 1-dehydrogenase (EC 1.1.1.49)): 16 of 16 genomes (Shewmr4_2046, Shewmr7_1929, Shewana3_2151, SO_2489, swp_2390, Sden_2079, Sfri_1892, Sputcn32_1866, Shew_2048, Sbal_2241, Sama_1812, Sputw3181_2142, Swoo_2539, Spea_2335, Ssed_2070, Shal_1949)
- pgl (6-phosphogluconolactonase (EC 3.1.1.31), eukaryotic type): 16 of 16 genomes (Shewmr4_2045, Shewmr7_1930, Shewana3_2150, SO_2488, swp_2391, Sden_2078, Sfri_1893, Sputcn32_1867, Shew_2047, Sbal_2240, Sama_1811, Sputw3181_2141, Swoo_2538, Spea_2334, Ssed_2071, Shal_1950)
- edd (Phosphogluconate dehydratase (EC 4.2.1.12)): 16 of 16 genomes (Shewmr4_2044, Shewmr7_1931, Shewana3_2149, SO_2487, swp_2392, Sden_2077, Sfri_1894, Sputcn32_1868, Shew_2046, Sbal_2239, Sama_1810, Sputw3181_2140, Swoo_2537, Spea_2333, Ssed_2072, Shal_1951)
- eda (2-dehydro-3-deoxyphosphogluconate aldolase (EC 4.1.2.14)): 16 of 16 genomes (Shewmr4_2043, Shewmr7_1932, Shewana3_2148, SO_2486, swp_2393, Sden_2076, Sfri_1895, Sputcn32_1869, Shew_2045, Sbal_2238, Sama_1809, Sputw3181_2139, Swoo_2536, Spea_2332, Ssed_2073, Shal_1952)
- hexR (Central carbohydrate metabolism transcription regulator HexR, RpiR family): 16 of 16 genomes (Shewmr4_2047, Shewmr7_1928, Shewana3_2152, SO_2490, swp_2389, Sden_2080, Sfri_1891, Sputcn32_1865, Shew_2049, Sbal_2242, Sama_1813, Sputw3181_2143, Swoo_2540, Spea_2336, Ssed_2069, Shal_1948)
- phk (Xylulose-5-phosphate phosphoketolase (EC 4.1.2.9)): 16 of 16 genomes (Shewmr4_2965, Shewmr7_3047, Shewana3_3145, SO_3542, swp_3738, Sden_2731, Sfri_2898, Sputcn32_1051, Shew_1091, Sbal_1046, Sama_0915, Sputw3181_3114, Swoo_1282, Spea_1076, Ssed_1186, Shal_1124)
- gapB (NADPH-dependent glyceraldehyde-3-phosphate dehydrogenase (EC 1.2.1.13)): 16 of 16 genomes (Shewmr4_2021, Shewmr7_1954, Shewana3_2122, SO_2347, swp_2537, Sden_1793, Sfri_1942, Sputcn32_1891, Shew_2000, Sbal_2216, Sama_1806, Sputw3181_2117, Swoo_2395, Spea_2106, Ssed_2226, Shal_2078)
- pykA (Pyruvate kinase (EC 2.7.1.40)): 16 of 16 genomes (Shewmr4_2048, Shewmr7_1927, Shewana3_2153, SO_2491, swp_2388, Sden_2081, Sfri_1890, Sputcn32_1864, Shew_2050, Sbal_2243, Sama_1814, Sputw3181_2144, Swoo_2541, Spea_2337, Ssed_2068, Shal_1947)
- adhE (Alcohol dehydrogenase (EC 1.1.1.1)): 15 of 16 genomes (Shewmr4_1683, Shewmr7_1758, Shewana3_1788, swp_2623, Sden_2000, Sfri_1898, Sputcn32_1811, Shew_1910, Sbal_1922, Sama_1693, Sputw3181_2214, Swoo_2241, Spea_2044, Ssed_2349, Shal_2250)
- aceB (Malate synthase (EC 2.3.3.9)): 15 of 16 genomes (Shewmr4_2767, Shewmr7_2845, Shewana3_2943, SO_1483, swp_1433, Sden_1245, Sfri_1101, Sputcn32_1238, Sbal_1316, Sama_2381, Sputw3181_2866, Swoo_1528, Spea_1290, Ssed_1414, Shal_1352)
- ppsA (Phosphoenolpyruvate synthase (EC 2.7.9.2)): 15 of 16 genomes (Shewmr4_1592, Shewana3_1736, SO_2644, swp_1851, Sden_2009, Sfri_2297, Sputcn32_2243, Shew_1549, Sbal_2488, Sama_2072, Sputw3181_1765, Swoo_2715, Spea_2549, Ssed_1871, Shal_1705)
- deoA (Thymidine phosphorylase (EC 2.4.2.4)): 14 of 16 genomes (Shewmr4_1038, Shewmr7_1103, Shewana3_1042, SO_1218, swp_1230, Sputcn32_2821, Shew_2814, Sbal_3226, Sama_0974, Sputw3181_1190, Swoo_3548, Spea_3047, Ssed_3377, Shal_3135)
- deoB (Phosphopentomutase (EC 5.4.2.7)): 14 of 16 genomes (Shewmr4_1039, Shewmr7_1104, Shewana3_1043, SO_1219, swp_1231, Sputcn32_2820, Shew_2813, Sbal_3225, Sama_0975, Sputw3181_1191, Swoo_3547, Spea_3046, Ssed_3376, Shal_3134)
- deoD (Purine nucleoside phosphorylase (EC 2.4.2.1)): 14 of 16 genomes (Shewmr4_1040, Shewmr7_1105, Shewana3_1044, SO_1221, swp_1232, Sputcn32_2819, Shew_2812, Sbal_3224, Sama_0976, Sputw3181_1192, Swoo_3546, Spea_3045, Ssed_3375, Shal_3133)
- gnd (6-phosphogluconate dehydrogenase, decarboxylating (EC 1.1.1.44)): 14 of 16 genomes (Shewmr4_1609, Shewmr7_1684, Shewana3_1677, SO_1902, swp_3432, Sfri_2724, Sputcn32_1723, Shew_2561, Sbal_2824, Sama_1365, Sputw3181_2302, Swoo_3220, Spea_2794, Shal_2899)
- nqrA (NADH:ubiquinone oxidoreductase, Na translocating, alpha subunit): 14 of 16 genomes (Shewmr4_0748, Shewmr7_3272, Shewana3_3378, SO_0902, swp_2889, Sfri_3211, Sputcn32_0849, Shew_2709, Sbal_0754, Sama_2981, Sputw3181_3324, Spea_1573, Ssed_3582, Shal_1644)
- nqrB (NADH:ubiquinone oxidoreductase, Na translocating, hydrophobic membrane protein NqrB): 14 of 16 genomes (Shewmr4_0749, Shewmr7_3271, Shewana3_3377, SO_0903, swp_2888, Sfri_3210, Sputcn32_0850, Shew_2708, Sbal_0755, Sama_2980, Sputw3181_3323, Spea_1574, Ssed_3581, Shal_1645)
- nqrC (NADH:ubiquinone oxidoreductase, Na translocating, gamma subunit): 14 of 16 genomes (Shewmr4_0750, Shewmr7_3270, Shewana3_3376, SO_0904, swp_2886, Sfri_3209, Sputcn32_0851, Shew_2707, Sbal_0756, Sama_2979, Sputw3181_3322, Spea_1575, Ssed_3580, Shal_1646)
- nqrD (NADH:ubiquinone oxidoreductase, Na translocating, hydrophobic membrane protein NqrD): 14 of 16 genomes (Shewmr4_0751, Shewmr7_3269, Shewana3_3375, SO_0905, swp_2885, Sfri_3208, Sputcn32_0852, Shew_2706, Sbal_0757, Sama_2978, Sputw3181_3321, Spea_1576, Ssed_3579, Shal_1647)
- nqrE (NADH:ubiquinone oxidoreductase, Na translocating, hydrophobic membrane protein NqrE): 14 of 16 genomes (Shewmr4_0752, Shewmr7_3268, Shewana3_3374, SO_0906, swp_2884, Sfri_3207, Sputcn32_0853, Shew_2705, Sbal_0758, Sama_2977, Sputw3181_3320, Spea_1577, Ssed_3578, Shal_1648)
- nqrF (NADH:ubiquinone oxidoreductase, Na translocating, beta subunit): 14 of 16 genomes (Shewmr4_0753, Shewmr7_3267, Shewana3_3373, SO_0907, swp_2883, Sfri_3206, Sputcn32_0854, Shew_2704, Sbal_0759, Sama_2976, Sputw3181_3319, Spea_1578, Ssed_3577, Shal_1649)
- nupC (nucleoside transporter, NupC family): 12 of 16 genomes (Shewmr4_1035, Shewmr7_1100, Shewana3_1039, SO_1214, swp_1227, Sden_1023, Sputcn32_2824, Shew_2817, Sbal_3229, Sama_0971, Sputw3181_1187, Swoo_3551)
- gcvT (Aminomethyltransferase (glycine cleavage system T protein) (EC 2.1.2.10)): 12 of 16 genomes (Shewmr4_3331, Shewmr7_0622, Shewana3_3501, SO_0779, swp_0913, Sfri_3151, Sputcn32_3211, Shew_3064, Sbal_0617, Sputw3181_0730, Ssed_3675, Shal_3375)
- gcvH (Glycine cleavage system H protein): 12 of 16 genomes (Shewmr4_3330, Shewmr7_0623, Shewana3_3500, SO_0780, swp_0914, Sfri_3150, Sputcn32_3210, Shew_3063, Sbal_0618, Sputw3181_0731, Ssed_3674, Shal_3374)
- gcvP (Glycine dehydrogenase [decarboxylating] (glycine cleavage system P protein) (EC 1.4.4.2)): 12 of 16 genomes (Shewmr4_3329, Shewmr7_0624, Shewana3_3499, SO_0781, swp_0915, Sfri_3149, Sputcn32_3209, Shew_3062, Sbal_0619, Sputw3181_0732, Ssed_3673, Shal_3373)
- aceA (Isocitrate lyase (EC 4.1.3.1)): 11 of 16 genomes (Shewmr4_2766, Shewmr7_2844, Shewana3_2942, SO_1484, Sden_1246, Sfri_1102, Sputcn32_1239, Sbal_1317, Sama_2380, Sputw3181_2865, Ssed_1415)
- cdd (cytidine deaminase): 10 of 16 genomes (Shewmr4_2411, Shewmr7_2481, Shewana3_2573, SO_2791, swp_3037, Sden_2288, Sputcn32_1568, Shew_1610, Sbal_1694, Sputw3181_2531)
- SO1118 (hypothetical protein): 9 of 16 genomes (Sfri_0964, Sputcn32_0956, Shew_2850, Sbal_0942, Sputw3181_3220, Swoo_3601, Spea_3089, Ssed_3418, Shal_3174)
- mcp1 (methyl-accepting chemotaxis protein): 8 of 16 genomes (Shewmr7_3825, Shewana3_3950, SO_4557, Sputcn32_0323, Sbal_0193, Sputw3181_3885, Spea_1629, Shal_2632)
- adhB (alcohol dehydrogenase II): 8 of 16 genomes (swp_1311, Sfri_2798, Sputcn32_1244, Shew_1166, Sputw3181_2860, Spea_1152, Ssed_1258, Shal_1196)
- mcp2 (methyl-accepting chemotaxis sensory transducer): 3 of 16 genomes (Shewmr4_3728, Shewmr7_3799, Shewana3_3924)
- nupC2 (putative nucleoside transporter, NupC family): 3 of 16 genomes (Spea_2763, Ssed_1487, Shal_2855)

Regulog: HexR - Shewanellaceae
Biological process: Central carbohydrate metabolism
Effector: 2-keto-3-deoxy-6-phosphogluconate
Regulator family: RpiR
